L-rhamnose metabolism in Shigella flexneri serotype 5b (strain 8401)

Class: Carbohydrate metabolism

Member: L-rhamnose mutarotase, gene rhaM (SFV_3594), UniProt Q0SZ91, EC 5.1.3.32
  alpha-L-rhamnose = beta-L-rhamnose [RHEA:25584]
  Location: Cytoplasm
  Evidence for the pathway: by sequence model
